Tandem pore domain potassium channels

Organism: Homo sapiens
Source: Reactome R-HSA-1296346; GO: potassium ion transmembrane transport (GO:0071805)

Tandem pore domain K+ channels (K2p) produce leak K+ current which stabilizes negative membrane potential and counter balances depolarization. These channels are regulated by voltage independent mechanisms such as membrane stretch, pH, temperature. Tandem pore domain K+ channels have been classified into six subfamilies; tandem pore domains in weak rectifying K+ channel (TWIK), TWIK-related K+ channel (TREK), TWIK-related acid-sensitive K+ channel (TASK), TWIK-related alkaline pH-activated K+ channel (TALK), tandem pore domain halothane-inhibted K+ channel (THIK), TWIK-releated spinal cord K+ channel).
PMID: 20393194, 20529081

Parent pathway: Potassium Channels
Contains the pathways:
- TWIK related potassium channel (TREK)
- Tandem pore domain halothane-inhibited K+ channel (THIK)
- TWIK-related alkaline pH activated K+ channel (TALK)
- Tandem of pore domain in a weak inwardly rectifying K+ channels (TWIK)
- TWIK-related spinal cord K+ channel (TRESK)
- TWIK-releated acid-sensitive K+ channel (TASK)

Members (sub-pathways included) (12): KCNK1, KCNK10, KCNK13, KCNK16, KCNK17, KCNK18, KCNK2, KCNK3, KCNK4, KCNK6, KCNK7, KCNK9